# Cerebellar dysfunction, impaired intellectual development, and hypogonadotropic hypogonadism
KEGG disease H02966
Category: Congenital malformation

Cerebellar dysfunction, impaired intellectual development, and hypogonadotropic hypogonadism (CDIDHH) is a novel recessive syndrome associated with PRDM13 mutation. Patients exhibit intellectual disability, ataxia with cerebellar hypoplasia, scoliosis, and delayed puberty with congenital hypogonadotropic hypogonadism. PRDM13 belongs to the PRDM family of transcriptional regulators, and functions as an essential GABAergic cell-fate determinant in the spinal cord and the retina.

Genes
* PRDM13 (PR/SET domain 13)

Classification
* Human diseases in ICD-11 classification > 20 Developmental anomalies > Multiple developmental anomalies or syndromes > LD20  Syndromes with central nervous system anomalies as a major feature

Cross-references
* ICD-11: LD20.Y
* OMIM: 619761

References
* Whittaker DE et al. A recessive PRDM13 mutation results in congenital hypogonadotropic hypogonadism and cerebellar hypoplasia. J Clin Invest 131:141587 (2021) doi:10.1172/JCI141587
